MNXR123287: quinoprotein glucose dehydrogenase (PQQ, quinone)

Reaction: D-glucose [side 1] + a ubiquinone [side 2] = D-glucono-1,5-lactone [side 1] + a ubiquinol [side 2]
Not balanced or not checked. Transport between compartments.
Compounds:
- D-glucose (MNXM1364061; chebi:4167), C6H12O6, charge 0, SMILES OC[C@H]1OC(O)[C@H](O)[C@@H](O)[C@@H]1O
- a ubiquinone (MNXM731778; metacycM:Ubiquinones), C14H17O4*, charge 0, SMILES [*]C/C(C)=C/CC1=C(C)C(=O)C(OC)=C(OC)C1=O
- D-glucono-1,5-lactone (MNXM1369177; chebi:16217), C6H10O6, charge 0, SMILES O=C1O[C@H](CO)[C@@H](O)[C@H](O)[C@H]1O
- a ubiquinol (MNXM732273; metacycM:Ubiquinols), C14H19O4*, charge 0, SMILES [*]C/C(C)=C/CC1=C(C)C(O)=C(OC)C(OC)=C1O
EC numbers: 1.1.5.2 (quinoprotein glucose dehydrogenase (PQQ, quinone))

The same reaction in each source database:
- MetaCyc RXN0-6373: a ubiquinone [CCO-PM-BAC-NEG] + D-glucopyranose [outside] => a ubiquinol [CCO-PM-BAC-NEG] + D-glucono-1,5-lactone [outside]
- ModelSEED rxn47695: D-Glucose [outside] + Ubiquinones [inside] = Gluconolactone [outside] + Ubiquinols [inside]
